substrate and inhibitor of the cyclin-dependent protein kinase CDC28
KEGG ortholog K03085
Symbol: SIC1

Pathways
* MAPK signaling pathway - yeast (map04011)
* Cell cycle - yeast (map04111)
* Meiosis - yeast (map04113)

Genes in model organisms
* Saccharomyces cerevisiae (budding yeast): SIC1

References
* Escote X et al. Hog1 mediates cell-cycle arrest in G1 phase by the dual targeting of Sic1. Nat Cell Biol 6:997-1002 (2004) doi:10.1038/ncb1174
